Pathway: GMP biosynthesis
Organism: Bacillus cereus (strain AH820)

Class: Purine metabolism

Sub-pathway: GMP from XMP (L-Gln route)
Step 1 of 1: GMP synthase [glutamine-hydrolyzing], gene guaA (BCAH820_0294), UniProt B7JM61, EC 6.3.5.2
  XMP + L-glutamine + ATP + H2O = GMP + L-glutamate + AMP + diphosphate + 2 H(+) [RHEA:11680]
  Evidence for the pathway: by sequence model
